Reaction: S-adenosyl-L-homocysteine + H(+) + 3-methoxy-4-hydroxyphenylglycol = S-adenosyl-L-methionine + (R)-3,4-dihydroxyphenylethyleneglycol
Mass and charge balanced.
Compounds:
- S-adenosyl-L-homocysteine (MNXM1102167; chebi:57856), C14H20N6O5S, charge 0, SMILES NC1=NC=NC2=C1N=CN2[C@@H]1O[C@H](CSCC[C@H]([NH3+])C(=O)[O-])[C@@H](O)[C@H]1O
- H(+) (MNXM1; mnx:PROTON), H, charge 1, SMILES [H+]
- 3-methoxy-4-hydroxyphenylglycol (MNXM6093; metacycM:CPD-11497), C9H12O4, charge 0, SMILES COC1=C(O)C=CC([C@@H](O)CO)=C1
- S-adenosyl-L-methionine (MNXM1363767; chebi:59789), C15H23N6O5S, charge 1, SMILES C[S+](CC[C@H]([NH3+])C(=O)[O-])C[C@H]1O[C@@H](N2C=NC3=C2N=CN=C3N)[C@H](O)[C@@H]1O
- (R)-3,4-dihydroxyphenylethyleneglycol (MNXM2931; chebi:182967), C8H10O4, charge 0, SMILES OC[C@H](O)C1=CC(O)=C(O)C=C1

The same reaction in each source database:
- KEGG: S-Adenosyl-L-methionine + 3,4-Dihydroxyphenylethyleneglycol <=> S-Adenosyl-L-homocysteine + 3-Methoxy-4-hydroxyphenylethyleneglycol
- MetaCyc: S-adenosyl-L-methionine + (R)-3,4-dihydroxyphenylglycol => 3-methoxy-4-hydroxyphenylglycol + S-adenosyl-L-homocysteine + H+
- ModelSEED: S-Adenosyl-L-methionine + 3,4-Dihydroxyphenylethyleneglycol = S-Adenosyl-homocysteine + H+ + 3-Methoxy-4-hydroxyphenylethyleneglycol
- VMH: 3,4-Dihydroxyphenylethyleneglycol + S-Adenosyl-L-methionine => h + S-Adenosyl-L-homocysteine + 3-Methoxy-4-Hydroxyphenylethyleneglycol

Names: S-adenosyl-L-methionine:catechol O-methyltransferase; 3,4-dihydroxyphenylglycol O-methyltransferase; S-Adenosyl-L-methionine:catechol O-methyltransferase; R04881; catechol O-methyltransferase
EC numbers: 2.1.1.6 (catechol O-methyltransferase)
Source identifiers: KEGG R04881, MetaCyc RXN-10914, ModelSEED rxn03334, VMH HMR_6757
MetaNetX MNXR109187
